A KEGG ortholog group

[Reactions catalysed]
- Geranyl diphosphate + H2O <=> (-)-alpha-Terpineol + Diphosphate (R06421)
- (-)-alpha-Terpineol <=> 1,8-Cineole (R06422)

[Pathways]
- Monoterpenoid biosynthesis (map00902)
- Metabolic pathways (map01100)
- Biosynthesis of secondary metabolites (map01110)

[Functional classification]
- Enzymes > 4. Lyases > 4.2  Carbon-oxygen lyases > 4.2.3  Acting on phosphates > 4.2.3.108  this ortholog

This ortholog is 1,8-cineole synthase.
KEGG ortholog K07385
Symbol: TPS-Cin
EC: 4.2.3.108

[Genes in model organisms]
- Arabidopsis thaliana (thale cress): TPS-CIN

[Cross-references]
- GO: 0102313

[References]
- Chen F et al. Characterization of a root-specific Arabidopsis terpene synthase responsible for the formation of the volatile monoterpene 1,8-cineole. Plant Physiol 135:1956-66 (2004) doi:10.1104/pp.104.044388
